Protein complexes predicted from mass spectrometry experiments, hu.MAP 3.0, confidence level 2 of 6 (1 is the highest)
Organism: Homo sapiens

Complex 06629.1: KIF1C, NEMF, RBM6, PPIL4
Complex 06630.1: FPGT, ZNF888, ZNF691
Complex 06631.1: TMEM63A, AP3S2, SLC75A1, AGTRAP, DNAJB14, TMEM242
Complex 06632.1: DHRS2, RABL6
Complex 06633.1: ZNF12, ZNF17, LTBP2, ZNF497, ZNF607, PGPEP1
Complex 06634.1: HLA-C, ADGRF1, ADGRG6, PIGX
Complex 06635.1: LANCL1, MYO7A
Complex 06636.1: RAF1, PEX6
Complex 06637.1: SERPINB7, ANXA8, LCN2, NDRG2
Complex 06638.1: ZNF174, ZNF496
Complex 06639.1: COX7A2L, MT-CO1, MT-CO3
Complex 06640.1: H1-3, LENEP
Complex 06641.1: PRKCG, PRKCA
Complex 06642.1: APOF, PIANP, GALNT4
Complex 06643.1: FDX1, LHX8, FIGLA
Complex 06644.1: ALAD, RASGRP2
Complex 06645.1: ZNF749, FBLN2, ZNF440
Complex 06646.1: RABEP1, CEP192, RABEP2
Complex 06647.1: LIMS1, PXN, ILK, RSU1, PARVG, PARVB
Complex 06648.1: DNASE2, ENTPD5, H6PD, PLA2G15, PLBD2, FBXO44, FBXO6
Complex 06649.1: PHAF1, BCAS3, WIPI2
Complex 06650.1: HLA-DPB1, CD1A, HLA-DPA1, RNF167, CHST11, SLC25A15
Complex 06651.1: ABCA8, CST2
Complex 06652.1: CAPZA2, CAPZB, CAPZA1, WASHC5, WASHC4, PLEKHO1, CARMIL2, RCSD1, CRACD, PLEKHO2, ARAP1, KIAA1671, CPVL, WASHC2C
Complex 06653.1: CCP110, IQCB1, KIF24, CEP97
Complex 06654.1: ZNF197, ZNF646, ZBTB24, THAP12, ZNF445, ZKSCAN8, ZNF845, PRDM10, ZNF236
Complex 06655.1: DENND6A, RPS6KC1, DIP2B
Complex 06656.1: ECEL1, CTAGE6, TLR10, B3GNT4
Complex 06657.1: ADCY9, CD27, ASPHD2, SLC25A51, C1GALT1, ADGRE2
Complex 06658.1: MOG, GOPC
Complex 06659.1: PGP, TGIF2LY
Complex 06660.1: ZNF75A, C1QTNF1
Complex 06661.1: ATPAF2, SPG21
Complex 06662.1: PHYH, PEX14, NANOS1
Complex 06663.1: DDOST, ARL6IP1
Complex 06664.1: RLN2, ACTN3
Complex 06665.1: LY6G6D, RNF139
Complex 06666.1: ANGPTL7, DCT, FBLN7, TXNDC11, LHFPL1, EDEM2
Complex 06667.1: CRAT, CBR4
Complex 06668.1: NTF4, FADD
